Organism: Cryptosporidium hominis TU502
Source: Library of Apicomplexan Metabolic Pathways (LAMP)

Enzymes:
- Methyltransferase, MiaB; EC Number: 2.1.1.-; Gene id: Chro.60189
- Farnesylpyrophosphate synthase (Dimethylallyl-PP transferase/Geranyl transferase); EC Number: 2.5.1.1; 2.5.1.10; Gene id: Chro.40285
- Protein farnesyltransferase; EC Number: 2.5.1.29; 2.5.1.58; Gene id: Chro.10227
- trans-pentaprenyltranstransferase/trans-hexaprenyltranstransferase/trans-octaprenyltranstransferase; EC Number: 2.5.1.30; 2.5.1.82; 2.5.1.84; Gene id: Chro.70416
- di-trans,poly-cis-decaprenylcistransferase; EC Number: 2.5.1.31; Gene id: Missing in annotation
- Protein geranylgeranyltransferase type I; EC Number: 2.5.1.59; Gene id: Chro.60212
- Protein geranylgeranyltransferase type II; EC Number: 2.5.1.60; Gene id: Chro.70590
- tRNA isopentenyltransferase; EC Number: 2.5.1.75; Gene id: Chro.60293
- Inorganic diphosphatase; EC Number: 3.6.1.1; Gene id: Chro.40159

This is the pathway Terpenoid metabolism

Terpenoids are produced from the 5-carbon isoprene units, isopentenyl diphosphate and dimethylallyl diphosphate. The pathway which produces the 5-carbon isoprene units is absent is Cryptosporidium species and need to be acquired from host. Terpenoids are used as precursors for production of sterols and steroids in animals. Some proteins have terpenoid moieties attached to them in order to enhance their attachment to membranes. This pathway produces polyprenyl pyrophosphate, undecaprenyl pyrophosphate and prenylated proteins such as S-geranylgeranyl protein as the end products of the pathway. This pathway is identical to the pathways of Plasmodium falciparum and Toxoplasma gondii.

Sources and fates of metabolites:
- substrate S-adenosylmethionine, from Methionine metabolism
- product S-adenosylhomocysteine, used in Methionine metabolism
- substrate Dimethylallyl-PP, from Host
- product Farnesyl-PP, used in N-glycan biosynthesis
- substrate Isopentenyl-PP, from Host
